PRKCA (protein kinase C alpha)
Bos taurus, PhosphoSitePlus kinase-substrate dataset

Notation: residue and position, then seven residues on each side, with modifiable residues in lower case

Substrates (23):
- ANXA1 (annexin A1): T24 EEQEYIKtVKGsKGG (in vitro); S28 YIKtVKGsKGGPGSA (in vitro)
- ANXA2 (annexin A2): S26 TPPSAyGsVKAYTNF (in vivo); S26 TPPSAyGsVKAYTNF (in vivo and in vitro, human kinase)
- ANXA5 (annexin A5): T22 DERADAEtLRKAMKG in Annexin (in vitro, human kinase)
- ASS1 (argininosuccinate synthase 1): S328 VYTGFWHsPECEFVR in Arginosuc_synth (in vivo)
- GAP43 (growth associated protein 43): S41 AATKIQAsFRGHITR in IQ (in vitro); S41 AATKIQAsFRGHITR in IQ (in vitro, human kinase)
- H1-2 (H1.2 linker histone, cluster member): S36 AGARRKAsGPPVSEL (in vitro)
- H2BC19 (H2B clustered histone 19): S32 DGKKRKRsRKEsYSV in Histone (in vitro); S36 RKRsRKEsYSVYVYK in Histone (in vitro)
- KCNMA1 (potassium calcium-activated channel subfamily M alpha 1): S695 DEQPSTLsPKKKQRN (in vivo, human kinase); S1151 NRQNRPKsRESRDKQ (in vivo, human kinase)
- MAP4 (microtubule associated protein 4): S815 PKSTTTSsVKKSTTV (in vitro, human kinase)
- MARCKS (myristoylated alanine rich protein kinase C substrate): S162 KRFsFKKsFKLsGFs in MARCKS (in vitro, human kinase); S169 sFKLsGFsFKKNKKE in MARCKS (in vitro, human kinase); S166 FKKsFKLsGFsFKKN in MARCKS (in vitro, human kinase); S158 KKKKKRFsFKKsFKL in MARCKS (in vitro, human kinase)
- MBP (myelin basic protein): S109 QGKGrGLsLSRFsWG in Myelin_MBP (in vitro, human kinase); S150 HDAQGtLsKIFKLGG in Myelin_MBP (in vitro, human kinase); S131 FGYGGRAsDYKSAHK in Myelin_MBP (in vitro, human kinase); S10 QKRPsQRsKYLASAs (in vitro, human kinase); S54 RGAPKRGsGKDGHHA in Myelin_MBP (in vitro, human kinase); S160 FKLGGRDsRSGsPMA in Myelin_MBP (in vitro, human kinase); S7 _AAQKRPsQRsKYLA (in vitro, human kinase); S45 SLGRFFGsDRGAPKR in Myelin_MBP (in vitro, human kinase)
- MPZ (myelin protein zero): S210 HKTAKDAsKRGRQTP in Myelin-PO_C (in vitro, human kinase); S233 SRSTKAAsEKKTKGL in Myelin-PO_C (in vitro, human kinase); S243 KTKGLGEsRKDKK__ in Myelin-PO_C (in vitro, human kinase)
- NOS3 (nitric oxide synthase 3): T497 AGITRKktFKEVANA (in vivo); T497 AGITRKktFKEVANA (in vitro, human kinase)
- NRGN (neurogranin): S36 AAAKIQAsFRGHMAR in IQ (in vitro, human kinase)
- PDE5A (phosphodiesterase 5A): S92 GTPTRKIsASEFDRP (in vitro, human kinase)
- PDE6G (phosphodiesterase 6G): T35 PKFKQRQtRQFKSKP in PDE6_gamma (in vitro)
- PFN1 (profilin 1): S138 MASHLRRsQY_____ in Profilin (in vitro, human kinase)
- PIK3R1 (phosphoinositide-3-kinase regulatory subunit 1): T86 RKKIsPPtPKPRPPR (in vivo)
- PLCB1 (phospholipase C beta 1): S887 HSQPAPGsVKAPAKT (in vitro, human kinase)
- RGS9 (regulator of G protein signaling 9): S475 MSKLDRRsQLRKEPP (in vitro)
- RHO (rhodopsin): T336 GDDEAsttVsKtEts (in vitro); S334 PLGDDEAsttVsKtE (in vitro); S343 tVsKtEtsQVAPA__ (in vitro); S338 DEAsttVsKtEtsQV (in vitro); T335 LGDDEAsttVsKtEt (in vitro)
- TNNI3 (troponin I3, cardiac type): S44 AKKKSKIsAsRKLQL (in vitro); S25 PPVRRRssANYRAYA in Troponin-I_N (in vitro); S46 KKSKIsAsRKLQLKT (in vitro); S24 PPPVRRRssANYRAY in Troponin-I_N (in vitro); T145 RGKFKRPtLRRVRIS in Troponin (in vitro); S44 AKKKSKIsAsRKLQL (in vitro, human kinase); S25 PPVRRRssANYRAYA in Troponin-I_N (in vitro, human kinase); S46 KKSKIsAsRKLQLKT (in vitro, human kinase); S79 GEKGRALsTRCQPLE in Troponin (in vitro, human kinase); S24 PPPVRRRssANYRAY in Troponin-I_N (in vitro, human kinase); T145 RGKFKRPtLRRVRIS in Troponin (in vitro, human kinase)
- TNNT2 (troponin T2, cardiac type): S195 KAQtERKsGKRQtER in Troponin (in vitro); T200 RKsGKRQtEREKKKK in Troponin (in vitro); T281 TRGKAKVtGRWK___ (in vitro); S195 KAQtERKsGKRQtER in Troponin (in vitro, human kinase); T200 RKsGKRQtEREKKKK in Troponin (in vitro, human kinase); T281 TRGKAKVtGRWK___ (in vitro, human kinase)
